MNXR129650: L-lactate dehydrogenase

Reaction: NADH (MNXM10) + H(+) (MNXM1) + 2-oxohexanoate (MNXM3161) = 2-hydroxyhexanoate (MNXM14259) + NAD(+) (MNXM8)
Mass and charge balanced.
EC numbers: 1.1; 1.1.1; 1.1.1.27 (L-lactate dehydrogenase); 1.1.1.272 (D-2-hydroxyacid dehydrogenase (NADP(+))); 1.1.1.28 (D-lactate dehydrogenase)

The same reaction in each source database:
- SABIO-RK 10363: NADH + H+ + 2-Oxohexanoate = NAD+ + 2-Hydroxyhexanoate
- SABIO-RK 9928: NADH + H+ + 2-Oxohexanoate = NAD+ + 2-Hydroxycaproate
